Organism: Bacillus subtilis 168
Source: SubtiWiki functional category

Genes and their functions:
- mrpA (BSU_31600): sodium export
   product: Na+/H+ antiporter subunit
   reaction: Na transporter subunit of the Na /H antiporter [PMID 21236240]
   localization: inner spore membrane [PMID 26731423]
   essential: yes
- mrpB (BSU_31610): sodium export
   product: Na+/H+ antiporter subunit
   localization: cell membrane (according to UniProt)
   essential: yes
- mrpC (BSU_31620): sodium export
   product: Na+/H+ antiporter subunit
   localization: cell membrane (according to UniProt)
   essential: yes
- mrpD (BSU_31630): sodium export
   product: Na+/H+ antiporter subunit
   reaction: H+ transporter subunit of the Na+/H+ antiporter [PMID 21236240]
   localization: cell membrane (according to UniProt)
   essential: yes
- mrpE (BSU_31640): sodium export
   product: Na+/H+ antiporter subunit
   localization: cell membrane (according to UniProt)
   essential: yes
- mrpF (BSU_31650): sodium export
   product: Na+/H+ antiporter subunit
   localization: cell membrane (according to UniProt)
   essential: yes
- mrpG (BSU_31660): sodium export
   product: Na+/H+ antiporter subunit
   localization: cell membrane (according to UniProt)
   essential: yes
- natA (BSU_02750): sodium export
   product: Na+ ABC transporter (export) (ATP-binding protein)
   reaction: ATP + H2O + Na+ => ADP + H+ + Na+ + phosphate (according to UniProt)
   localization: membrane associated (via natB) [PMID 10092453]
- natB (BSU_02760): sodium export
   product: Na+ ABC transporter (export) (membrane protein)
   reaction: ATP + H2O + Na+ => ADP + H+ + Na+ + phosphate (according to UniProt)
   localization: cell membrane (according to UniProt)
- natR (BSU_02740): regulation of the natA-natB operon
   product: two-component response regulator
   effectors: phosphorylation likely affects DNA-binding activity
   modification: phosphorylated by natK on an Asp residue
   localization: cytoplasm (according to UniProt)
- nhaC (BSU_09680): pH homeostasis
   product: Na /H  antiporter
   localization: cell membrane (according to UniProt)
- nhaK (BSU_33420): monovalent cation export
   product: cation/H+ antiporter
   reaction: export of Na+, K+, Li+, Rb+
   localization: cell membrane (according to UniProt)

This is the category Sodium uptake/ export

Parent categories: Cellular processes > Homeostasis > Metal ion homeostasis (K, Na, Ca, Mg)
